PARP4 (Homo sapiens): relations recorded in HumanCyc
The pairs below are inferred automatically from reactions and complexes. Any citations are for those, not for the pair itself.

PARP4 catalyses a step that precedes the step catalysed by NAMPT [PMID 8289818, 15674325, 16783377, 22701565, 23230272, 29199039 and 1 more]; NNMT [PMID 8182091, 8575745, 15674325, 17641676, 22701565, 23230272 and 3 more].
PARP4 controls production of nicotinamide [PMID 15674325, 22701565, 23230272, 29199039, 32029454].